Staurosporine
Oryctolagus cuniculus, Comparative Toxicogenomics Database, MeSH D019311

Interactions in context:
- Staurosporine inhibits the reaction [GAST protein results in increased secretion of AREG protein] (PMID 15474551)
- Staurosporine inhibits the reaction [IL1B protein results in increased secretion of AREG protein] (PMID 15474551)
- Staurosporine inhibits the reaction [PRL protein results in increased expression of CSN1S1 mRNA] (PMID 7648427, 8472863)
- Staurosporine inhibits the reaction [PRL protein results in increased secretion of CSN1S1 protein] (PMID 8472863)
- Staurosporine inhibits the reaction [GAST protein results in increased secretion of HBEGF protein] (PMID 15474551)
- Staurosporine inhibits the reaction [IL1B protein results in increased secretion of HBEGF protein] (PMID 15474551)
- [Staurosporine co-treated with PRL protein] inhibits the reaction [Promegestone results in increased phosphorylation of HLTF protein] (PMID 20562009)
- Staurosporine inhibits the reaction [[Histamine results in increased abundance of Cyclic AMP] which results in decreased expression of NPPA protein] (PMID 18977371)

Effects on cell and tissue processes:
- Staurosporine inhibits the reaction [Fluorouracil results in increased vasoconstriction], in Aorta (PMID 8391384)
